Interleukin-12
Homo sapiens, CORUM

The complex was also confirmed by X-ray crystallography.(PMID: 10899108)

Synonyms: IL-12; IL-12 cytokine; NK cell stimulatory factor; NKSF cytokine; IL12A-IL12B complex; p35p40 complex
Functions: immune response; cytokine-mediated signaling pathway; natural killer cell activation; T cell differentiation; type II interferon production; interleukin-12-mediated signaling pathway; receptor ligand activity
Cell line: EBV-transformed human B lymphoblastoid cell line RPMI 8866
Purification: affinity chromatography technology; proteinchip(r) on a surface-enhanced laser desorption/ionization
Reference: PMID 2504877

Subunits (2):
- IL12A (interleukin 12A): Interleukin-12 subunit alpha
- IL12B (interleukin 12B): Interleukin-12 subunit beta
